A compound

Properties
- Formula: C4H7O8P
- Exact mass: 213.9879
- Mol weight: 214.07

Reactions
- ATP + 3-Dehydro-L-erythronate <=> ADP + this compound (R11706, EC 2.7.1.217)
- this compound <=> Glycerone phosphate + CO2 (R11716, EC 4.1.1.104)

Name of this compound: 3-Dehydro-4-phospho-L-erythronate
KEGG compound C21611

Cross-references
- PubChem: 340125669
